MNXR189275: spore photoproduct lyase

Reaction: (5R)-5,6-dihydro-5-(thymidin-7-yl)thymidine (in DNA) = two adjacent thymidines in DNA
Mass and charge balanced.
EC numbers: 4.1.99.14 (spore photoproduct lyase)

The same reaction in each source database:
- MetaCyc RXN-11051: (5R)-5,6-dihydro-5-(thymidin-7-yl)thymidine (in DNA) => two adjacent thymidines in DNA
